SERPINF1: innate immunity interactions
Curated in InnateDB. Organism: Homo sapiens.

- E2F1 phsically associates with SERPINF1 gene (physical association; SERPINF1 DNA). chromatin immunoprecipitation assay, epithelial cell, cervical cancer cell line, PMID 24912499